Pathway figure: Changes in Environmental Stress over COVID-19 Pandemic Likely Contributed to Failure to Replicate Adiposity Phenotype Associated with Krtcap3
Paper: Changes in Environmental Stress over COVID-19 Pandemic Likely Contributed to Failure to Replicate Adiposity Phenotype Associated with Krtcap3. Alexandria M Szalanczy, et al. bioRxiv. 2023 Mar 15:2023.03.15.532439. PMC10055176, F8
Candidate Homo sapiens genes, from OCR of the figure and alias matching: BCL2L11, FOXC1, MSX2, TARDBP, HMGCR, FDFT1, SCAP, INSIG1, CP, SREBF1, SREBF2, MSMO1, AACS

Caption: Canonical pathways and upstream regulators between Study 1 and Study 2 in wild-type (WT) rats support changes in environmental stress between the two studies. The top canonical pathway in WT rats was the superpathway for cholesterol biosynthesis, although some genes had connection to the myelination signaling pathway. Notably, there is predicted activation of sterol regulatory element-binding factors 1 and 2 (SREBF1, SREBF2), which have sterol sensing functions. Red and green indicate up- and down-regulated genes in the dataset, respectively. Orange and blue indicate IPA predictions of activity, where orange indicates predicted activation while blue indicates predicted inhibition. Correspondingly, orange arrows suggest activation while blue arrows suggest inhibition; yellow arrows indicate that the prediction is inconsistent with the state of the downstream molecule.
